MNXR164913: phosphatidate phosphatase

Reaction: a 1-palmitoyl-2-acyl-sn-glycerol 3-phosphate + H2O = a 1-palmitoyl-2-acyl-sn-glycerol + phosphate
Not balanced or not checked.
Compounds:
- a 1-palmitoyl-2-acyl-sn-glycerol 3-phosphate (MNXM743725; metacycM:1-Palmitoyl-2-Acyl-Glycerol-P), C20H36O8P*, charge -2, SMILES [*]C(=O)O[C@H](COC(=O)CCCCCCCCCCCCCCC)COP(=O)([O-])[O-]
- H2O (WATER; mnx:WATER), H2O, charge 0, SMILES [H]O[H]
- a 1-palmitoyl-2-acyl-sn-glycerol (MNXM743726; metacycM:1-Palmitoyl-2-Acyl-Glycerols), C20H37O5*, charge 0, SMILES [*]C(=O)O[C@@H](CO)COC(=O)CCCCCCCCCCCCCCC
- phosphate (MNXM9; chebi:43474), HO4P, charge -2, SMILES [H]OP(=O)([O-])[O-]
EC numbers: 3.1.3.4 (phosphatidate phosphatase)

The same reaction in each source database:
- MetaCyc RXN-20566: a 1-palmitoyl-2-acyl-sn-glycerol 3-phosphate + H2O => a 1-palmitoyl-2-acyl-sn-glycerol + phosphate
